Pathway figure: Calcium and strontium induce distinct intracelular calcium signaling
Paper: Phospholipases of Mineralization Competent Cells and Matrix Vesicles: Roles in Physiological and Pathological Mineralizations. Saida Mebarek, et al. Int J Mol Sci. 2013 Mar;14(3):5036-5129. PMC3634480, Figure 7
Automatic matches of the figure's words to Homo sapiens gene names (unchecked): PRKCH, PRKCI, PLCD1, PRKCQ, PRKCD, PRKCG, PLCE1, NFKB2, NFKB1, PRKCE, PLCB4, PRKCZ, PRKCB, PLCG2, PLCB3, PLCB1, PLCZ1, PRKCA, PRKD3, PLCB2, RELB, PLCG1, PLCD3, RELA, REL, PLCD4

Caption: Calcium and strontium induce distinct intracelular calcium signaling. Upon stimulation by extracellular calcium, calcium-sensing receptor (CaR) activates PLC, which is responsible for the translocation of nuclear factor κB (NF-κB) from the cytoplasm to the nucleus in mature osteoclasts, in an IP3-dependent manner. Upon stimulation by extracellular strontium, CaR also activates PLC inducing the DAG-PKCβII signaling pathway and then promoting translocation of NF-κB from the cytoplasm to the nucleus in an IP3-independent manner. Taken from [].
